Targeting Siglec–Sialylated MUC1 Immune Axis in Cancer
Targeting Siglec–Sialylated MUC1 Immune Axis in Cancer. Ramya Ayyalasomayajula, et al. Cancers (Basel). 2024 Apr;16(7):1334. PMC11011055, F7

The use of small-molecule metabolic inhibitors, such as the fluorinated sialic acid analogue 3Fax-Neu5Ac, to obstruct the synthesis of sialylation pathway. As a result, the cell surface-expressed glycans are not capped with sialic acid, and their interaction with Siglecs is blocked.

Candidate Homo sapiens genes, from OCR of the figure and alias matching: GNE, NANS, GAL
